EC 1.14.15.30: 3-ketosteroid 9alpha-monooxygenase (BRENDA) (part 1 of 3)
Reaction: + 2 reduced ferredoxin [iron-sulfur] cluster + 2 H+ + = + 2 oxidized ferredoxin [iron-sulfur] cluster +
Synonyms: 3-ketosteroid 9-alpha-hydroxylase, 3-ketosteroid 9alpha-hydroxylase, 3-ketosteroid-9alpha-hydroxylase, A5N73_13410, androsta-1,4-diene-3,17-dione, NADH:oxygen oxidoreductase (9alpha-hydroxylating), EC 1.14.13.142, KSH, KshA, KshA1, KshA2, KshA3, KshA4, KshA5, KshAB, KshAMt, KshB, MN-kshA, Rv3526
BRENDA pathways: androgen and estrogen metabolism
MetaCyc pathways: androstenedione degradation I (aerobic)

Wei, W.; Fan, S.; Wang, F.; Wei, D. A new steroid-transforming strain of Mycobacterium neoaurum and cloning of 3-ketosteroid 9alpha-hydroxylase in NwIB-01 (2010), Appl. Biochem. Biotechnol., 162, 1446-1456.
Organisms: Mycolicibacterium neoaurum, Mycolicibacterium neoaurum NwIB-01
Protein: kshA (C9E9N6) [Mycolicibacterium neoaurum, Mycolicibacterium neoaurum NwIB-01]
Substrates and products: androsta-1,4-diene-3,17-dione + 2 reduced ferredoxin [iron-sulfur] cluster + 2 H+ + O2 -> 9alpha-hydroxyandrosta-1,4-diene-3,17-dione + 2 oxidized ferredoxin [iron-sulfur] cluster + H2O [Mycolicibacterium neoaurum, Mycolicibacterium neoaurum NwIB-01]
Function: metabolism (the enzyme is essential for the steroid metabolism) [Mycolicibacterium neoaurum]
Subunits: x * 45370, calculated from amino acid sequence [Mycolicibacterium neoaurum]
Molecular weight: 45370 Da (x * 45370, calculated from amino acid sequence) [Mycolicibacterium neoaurum]
pI: 5.5 (calculated from amino acid sequence) [Mycolicibacterium neoaurum]
Names used: 3-ketosteroid 9alpha-hydroxylase [Mycolicibacterium neoaurum]; KSH [Mycolicibacterium neoaurum]

Hu, Y.; Van Der Geize, R.; Besra, G.; Gurcha, S.; Liu, A.; Rohde, M.; Singh, M.; Coates, A. 3-Ketosteroid 9alpha-hydroxylase is an essential factor in the pathogenesis of Mycobacterium tuberculosis (2010), Mol. Microbiol., 75, 107-121.
Organisms: Mycobacterium tuberculosis, Mycobacterium tuberculosis H37Rv
Substrates and products: 5alpha-androstane-3,17-dione + 2 reduced ferredoxin [iron-sulfur] cluster + 2 H+ + O2 -> 9alpha-hydroxy-5alpha-androstane-3,17-dione + 2 oxidized ferredoxin [iron-sulfur] cluster + H2O [Mycobacterium tuberculosis, Mycobacterium tuberculosis H37Rv]; androsta-1,4-diene-3,17-dione + 2 reduced ferredoxin [iron-sulfur] cluster + 2 H+ + O2 -> 9alpha-hydroxyandrosta-1,4-diene-3,17-dione + 2 oxidized ferredoxin [iron-sulfur] cluster + H2O [Mycobacterium tuberculosis, Mycobacterium tuberculosis H37Rv]
Function: malfunction (DELTAkshA and DELTAkshB deletion mutants are unable to use cholesterol and 4-androstene-3,17-dione as primary carbon and energy sources and are unable to metabolize 5alpha-androstane-3,17-dione. The deletion of either of these genes leads to rapid death of the microorganism in murine infection models and in macrophages) [Mycobacterium tuberculosis]; physiological function (3-ketosteroid 9alpha-hydroxylase is an essential factor in the pathogenesis of Mycobacterium tuberculosis) [Mycobacterium tuberculosis]
Names used: 3-ketosteroid 9alpha-hydroxylase [Mycobacterium tuberculosis]; KSH (3-ketosteroid 9alpha-hydroxylase is comprised of KshA (oxygenase) and KshB (oxygenase-reductase)) [Mycobacterium tuberculosis]

Andor, A.; Jekkel, A.; Hopwood, D.; Jeanplong, F.; Ilkoy, Ã.; Kónya, A.; Kurucz, I.; Ambrus, G. Generation of useful insertionally blocked sterol degradation pathway mutants of fast-growing mycobacteria and cloning, characterization, and expression of the terminal oxygenase of the 3-ketosteroid 9alpha-hydroxylase in Mycobacterium smegmatis mc2155 (2006), Appl. Environ. Microbiol., 72, 6554-6559.
Organisms: Mycolicibacterium smegmatis, Mycolicibacterium smegmatis mc(2)155 / ATCC 700084
Protein: Q27W16 (terminal oxygenase of 3-ketosteroid 9alpha-hydroxylase) [Mycolicibacterium smegmatis, Mycolicibacterium smegmatis mc(2)155 / ATCC 700084]
Variants: the insertion mutant 10A12 is blocked in 3-ketosteroid 9alpha-hydroxylation [Mycolicibacterium smegmatis]
Cloning: the terminal oxygenase component of 3-ketosteroid 9alpha-hydroxylase is expressed in Escherichia coli BL21-lambdaDE3 cells [Mycolicibacterium smegmatis]
Names used: 3-ketosteroid 9alpha-hydroxylase [Mycolicibacterium smegmatis]

Van Der Geize, R.; Hessels, G.; Nienhuis-Kuiper, M.; Dijkhuizen, L. Characterization of a second Rhodococcus erythropolis SQ1 3-ketosteroid 9alpha-hydroxylase activity comprising a terminal oxygenase homologue, KshA2, active with oxygenase-reductase component KshB (2008), Appl. Environ. Microbiol., 74, 7197-7203.
Organisms: Rhodococcus erythropolis, Rhodococcus erythropolis SQ1
Protein: kshA2 (B2ZFP6), B5TYS8 (kshA2 (B2ZFP6): terminal oxygenase homologue KshA2; B5TYS8: KshA3) [Rhodococcus erythropolis, Rhodococcus erythropolis SQ1]
Substrates and products: 4-androstene-3,17-dione + O2 + NADH + H+ => 9alpha-hydroxyandrosta-4-en-3,17-dione + H2O + NAD+ [Rhodococcus erythropolis, Rhodococcus erythropolis SQ1]; androsta-1,4-diene-3,17-dione + 2 reduced ferredoxin [iron-sulfur] cluster + 2 H+ + O2 => 9alpha-hydroxyandrosta-1,4-diene-3,17-dione + 2 oxidized ferredoxin [iron-sulfur] cluster + H2O [Rhodococcus erythropolis, Rhodococcus erythropolis SQ1]
Cofactors: [2Fe-2S]-center [Rhodococcus erythropolis]
Function: malfunction (gene deletion of kshA2 does not affect growth on 9alpha-hydroxy-4-androstene-3,17-dione, cholesterol, or cholic acid) [Rhodococcus erythropolis]; physiological function (3-ketosteroid 9alpha-hydroxylase is a key enzyme in microbial steroid degradation in Rhodococcus erythropolis strain SQ1 and is comprised of the terminal oxygenase component KshA1 and the oxygenase-reductase component KshB, a terminal oxygenase homologue KshA2 and homologue KshA3. Component KshA2 plays a role in preventing accumulation of toxic intracellular concentrations of 1,4-androstadiene-3,17-dione during steroid catabolism) [Rhodococcus erythropolis]
Expression: up-regulated (expression of kshA2 is induced in parent strain Rhodococcus erythropolis SQ1 in the presence of androsta-1,4-diene-3,17-dione or 9alpha-hydroxy-4-androstene-3,17-dione or a metabolite thereof) [Rhodococcus erythropolis]
Names used: 3-ketosteroid 9alpha-hydroxylase [Rhodococcus erythropolis]; KSH [Rhodococcus erythropolis]

Fan, S.; Wei, W.; Wang, F.; Wei, D. Cloning, heterologous expression and purification of a 3-ketosteroid-9alpha-hydroxylase (KSH) from Mycobacterium sp. NwIB-01 (2009), Chin. J. Biotechnol., 25, 2014-2021.
Organisms: Mycobacterium sp., Mycobacterium sp. NwIB-01
Subunits: x * 45000, SDS-PAGE [Mycobacterium sp.]
Molecular weight: 45000 Da (x * 45000, SDS-PAGE) [Mycobacterium sp.]
Cloning: expressed in Escherichia coli BL21(DE3) cells [Mycobacterium sp.]
Purification: Ni2+ affinity column chromatography [Mycobacterium sp.]
Names used: 3-ketosteroid-9alpha-hydroxylase [Mycobacterium sp.]; KSH [Mycobacterium sp.]

Petrusma, M.; Hessels, G.; Dijkhuizen, L.; van der Geize, R. Multiplicity of 3-ketosteroid-9alpha-hydroxylase enzymes in Rhodococcus rhodochrous DSM43269 for specific degradation of different classes of steroids (2011), J. Bacteriol., 193, 3931-3940.
Organisms: Rhodococcus rhodochrous, Rhodococcus rhodochrous DSM 43269
Protein: kshA (B6V6V5), kshA (F1CMX0), F1CMX3, kshA (F1CMX6), kshA (F1CMX8), kshA (F1CMY8) (kshA (B6V6V5): isozyme KshA4; kshA (F1CMX0): gene kshA1 encodes an isoform of the oxygenase component of 3-ketosteroid 9alpha-hydroxylase; kshA (F1CMX0): isozyme KshA1; F1CMX3: gene kshB, encoding the ferredoxin reductase; kshA (F1CMX6): isozyme KshA2; kshA (F1CMX8): isozyme KshA3; kshA (F1CMY8): gene kshA5 encodes an isoform of the oxygenase component of 3-ketosteroid 9alpha-hydroxylase; kshA (F1CMY8): isozyme KshA5) [Rhodococcus rhodochrous, Rhodococcus rhodochrous DSM 43269]
Natural substrates and products: all KSH enzymes with KshADSM43269 isozymes are C-9alpha-hydroxylases acting on a wide range of 3-oxosteroids, but not on 3-hydroxysteroids [Rhodococcus rhodochrous, Rhodococcus rhodochrous DSM 43269]
Substrates and products: 1-(5alpha)-androstene-3,17-dione + 2 reduced ferredoxin [iron-sulfur] cluster + 2 H+ + O2 -> 9alpha-hydroxy-5alpha-androst-1-en-3,17-dione + 2 oxidized ferredoxin [iron-sulfur] cluster + H2O (isozyme KshA1 shows 23% activity compared to 4-androstene-3,17-dione) [Rhodococcus rhodochrous, Rhodococcus rhodochrous DSM 43269]; 1-(5alpha)-androstene-3,17-dione + 2 reduced ferredoxin [iron-sulfur] cluster + 2 H+ + O2 -> 9alpha-hydroxy-5alpha-androst-1-en-3,17-dione + 2 oxidized ferredoxin [iron-sulfur] cluster + H2O (isozyme KshA3 shows 28% activity compared to 4-androstene-3,17-dione) [Rhodococcus rhodochrous, Rhodococcus rhodochrous DSM 43269]; 1-(5alpha)-androstene-3,17-dione + 2 reduced ferredoxin [iron-sulfur] cluster + 2 H+ + O2 -> 9alpha-hydroxy-5alpha-androst-1-en-3,17-dione + 2 oxidized ferredoxin [iron-sulfur] cluster + H2O (isozyme KshA4 shows 68% activity compared to 4-androstene-3,17-dione) [Rhodococcus rhodochrous, Rhodococcus rhodochrous DSM 43269]; 1-(5alpha)-androstene-3,17-dione + 2 reduced ferredoxin [iron-sulfur] cluster + 2 H+ + O2 -> 9alpha-hydroxy-5alpha-androst-1-en-3,17-dione + 2 oxidized ferredoxin [iron-sulfur] cluster + H2O (isozyme KshA5 shows 93% activity compared to 4-androstene-3,17-dione) [Rhodococcus rhodochrous, Rhodococcus rhodochrous DSM 43269]; 11beta-hydrocortisone + 2 reduced ferredoxin [iron-sulfur] cluster + 2 H+ + O2 -> 9alpha-hydroxy-11beta-hydrocortisone + 2 oxidized ferredoxin [iron-sulfur] cluster + H2O (i.e. stanolon, isozyme KshA5 shows 93% activity compared to 4-androstene-3,17-dione) [Rhodococcus rhodochrous, Rhodococcus rhodochrous DSM 43269]; 19-nor-4-androstene-3,17-dione + 2 reduced ferredoxin [iron-sulfur] cluster + 2 H+ + O2 -> 9alpha-hydroxy-19-nor-4-androstene-3,17-dione + 2 oxidized ferredoxin [iron-sulfur] cluster + H2O (isozyme KshA1 shows 24% activity compared to 4-androstene-3,17-dione) [Rhodococcus rhodochrous, Rhodococcus rhodochrous DSM 43269]; 19-nor-4-androstene-3,17-dione + 2 reduced ferredoxin [iron-sulfur] cluster + 2 H+ + O2 -> 9alpha-hydroxy-19-nor-4-androstene-3,17-dione + 2 oxidized ferredoxin [iron-sulfur] cluster + H2O (isozyme KshA3 shows 10% activity compared to 4-androstene-3,17-dione) [Rhodococcus rhodochrous, Rhodococcus rhodochrous DSM 43269]; 19-nor-4-androstene-3,17-dione + 2 reduced ferredoxin [iron-sulfur] cluster + 2 H+ + O2 -> 9alpha-hydroxy-19-nor-4-androstene-3,17-dione + 2 oxidized ferredoxin [iron-sulfur] cluster + H2O (isozyme KshA4 shows 78% activity compared to 4-androstene-3,17-dione) [Rhodococcus rhodochrous, Rhodococcus rhodochrous DSM 43269]; 19-nor-4-androstene-3,17-dione + 2 reduced ferredoxin [iron-sulfur] cluster + 2 H+ + O2 -> 9alpha-hydroxy-19-nor-4-androstene-3,17-dione + 2 oxidized ferredoxin [iron-sulfur] cluster + H2O (isozyme KshA5 shows 107% activity compared to 4-androstene-3,17-dione) [Rhodococcus rhodochrous, Rhodococcus rhodochrous DSM 43269]; 23,24-bisnorcholest-4-en-22-oic acid + 2 reduced ferredoxin [iron-sulfur] cluster + 2 H+ + O2 -> 9alpha-hydroxy-23,24-bisnorcholest-4-en-22-oic acid + 2 oxidized ferredoxin [iron-sulfur] cluster + H2O (isozyme KshA1 shows 500% activity compared to 4-androstene-3,17-dione) [Rhodococcus rhodochrous, Rhodococcus rhodochrous DSM 43269]; 23,24-bisnorcholest-4-en-22-oic acid + 2 reduced ferredoxin [iron-sulfur] cluster + 2 H+ + O2 -> 9alpha-hydroxy-23,24-bisnorcholest-4-en-22-oic acid + 2 oxidized ferredoxin [iron-sulfur] cluster + H2O (isozyme KshA3 shows 124% activity compared to 4-androstene-3,17-dione) [Rhodococcus rhodochrous, Rhodococcus rhodochrous DSM 43269]; 23,24-bisnorcholest-4-en-22-oic acid + 2 reduced ferredoxin [iron-sulfur] cluster + 2 H+ + O2 -> 9alpha-hydroxy-23,24-bisnorcholest-4-en-22-oic acid + 2 oxidized ferredoxin [iron-sulfur] cluster + H2O (isozyme KshA4 shows 23% activity compared to 4-androstene-3,17-dione) [Rhodococcus rhodochrous, Rhodococcus rhodochrous DSM 43269]; 23,24-bisnorcholest-4-en-22-oic acid + 2 reduced ferredoxin [iron-sulfur] cluster + 2 H+ + O2 -> 9alpha-hydroxy-23,24-bisnorcholest-4-en-22-oic acid + 2 oxidized ferredoxin [iron-sulfur] cluster + H2O (isozyme KshA5 shows 80% activity compared to 4-androstene-3,17-dione) [Rhodococcus rhodochrous]
Substrates and products: 23,24-bisnorcholesta-1,4-dien-22-oic acid + 2 reduced ferredoxin [iron-sulfur] cluster + 2 H+ + O2 -> 9alpha-hydroxy-23,24-bisnorcholesta-1,4-dien-22-oic acid + 2 oxidized ferredoxin [iron-sulfur] cluster + H2O (isozyme KshA1 shows 423% activity compared to 4-androstene-3,17-dione) [Rhodococcus rhodochrous]; 23,24-bisnorcholesta-1,4-dien-22-oic acid + 2 reduced ferredoxin [iron-sulfur] cluster + 2 H+ + O2 -> 9alpha-hydroxy-23,24-bisnorcholesta-1,4-dien-22-oic acid + 2 oxidized ferredoxin [iron-sulfur] cluster + H2O (isozyme KshA3 shows 176% activity compared to 4-androstene-3,17-dione) [Rhodococcus rhodochrous, Rhodococcus rhodochrous DSM 43269]; 23,24-bisnorcholesta-1,4-dien-22-oic acid + 2 reduced ferredoxin [iron-sulfur] cluster + 2 H+ + O2 -> 9alpha-hydroxy-23,24-bisnorcholesta-1,4-dien-22-oic acid + 2 oxidized ferredoxin [iron-sulfur] cluster + H2O (isozyme KshA4 shows 22% activity compared to 4-androstene-3,17-dione) [Rhodococcus rhodochrous, Rhodococcus rhodochrous DSM 43269]; 23,24-bisnorcholesta-1,4-dien-22-oic acid + 2 reduced ferredoxin [iron-sulfur] cluster + 2 H+ + O2 -> 9alpha-hydroxy-23,24-bisnorcholesta-1,4-dien-22-oic acid + 2 oxidized ferredoxin [iron-sulfur] cluster + H2O (isozyme KshA5 shows 43% activity compared to 4-androstene-3,17-dione) [Rhodococcus rhodochrous]; 3-oxosteroid + 2 reduced ferredoxin [iron-sulfur] cluster + 2 H+ + O2 -> 9alpha-hydroxysteroid + 2 oxidized ferredoxin [iron-sulfur] cluster + H2O [Rhodococcus rhodochrous, Rhodococcus rhodochrous DSM 43269]; 4-androstene-17beta-ol-3-one + 2 reduced ferredoxin [iron-sulfur] cluster + 2 H+ + O2 -> 9alpha,17beta-dihydroxy-4-androstene-3-one + 2 oxidized ferredoxin [iron-sulfur] cluster + H2O (isozyme KshA1 shows 127% activity compared to 4-androstene-3,17-dione) [Rhodococcus rhodochrous]; 4-androstene-17beta-ol-3-one + 2 reduced ferredoxin [iron-sulfur] cluster + 2 H+ + O2 -> 9alpha,17beta-dihydroxy-4-androstene-3-one + 2 oxidized ferredoxin [iron-sulfur] cluster + H2O (isozyme KshA3 shows 94% activity compared to 4-androstene-3,17-dione) [Rhodococcus rhodochrous]; 4-androstene-17beta-ol-3-one + 2 reduced ferredoxin [iron-sulfur] cluster + 2 H+ + O2 -> 9alpha,17beta-dihydroxy-4-androstene-3-one + 2 oxidized ferredoxin [iron-sulfur] cluster + H2O (isozyme KshA4 shows 101% activity compared to 4-androstene-3,17-dione) [Rhodococcus rhodochrous]; 4-androstene-17beta-ol-3-one + 2 reduced ferredoxin [iron-sulfur] cluster + 2 H+ + O2 -> 9alpha,17beta-dihydroxy-4-androstene-3-one + 2 oxidized ferredoxin [iron-sulfur] cluster + H2O (isozyme KshA5 shows 113% activity compared to 4-androstene-3,17-dione) [Rhodococcus rhodochrous]; 4-androstene-3,17-dione + O2 + NADH + H+ -> ? + H2O + NAD+ (isozyme KshA1 shows 100% activity) [Rhodococcus rhodochrous]; 4-androstene-3,17-dione + O2 + NADH + H+ -> ? + H2O + NAD+ (isozyme KshA3 shows 100% activity) [Rhodococcus rhodochrous]; 4-androstene-3,17-dione + O2 + NADH + H+ -> ? + H2O + NAD+ (isozyme KshA4 shows 100% activity) [Rhodococcus rhodochrous]; 4-androstene-3,17-dione + O2 + NADH + H+ -> ? + H2O + NAD+ (isozyme KshA5 shows 100% activity) [Rhodococcus rhodochrous]; 4-cholestene-3-one + 2 reduced ferredoxin [iron-sulfur] cluster + 2 H+ + O2 -> 9alpha-hydroxycholest-4-en-3-one + 2 oxidized ferredoxin [iron-sulfur] cluster + H2O (isozyme KshA1 shows 13% activity compared to 4-androstene-3,17-dione) [Rhodococcus rhodochrous]; 4-cholestene-3-one + 2 reduced ferredoxin [iron-sulfur] cluster + 2 H+ + O2 -> 9alpha-hydroxycholest-4-en-3-one + 2 oxidized ferredoxin [iron-sulfur] cluster + H2O (isozyme KshA3 shows 23% activity compared to 4-androstene-3,17-dione) [Rhodococcus rhodochrous]; 4-cholestene-3-one + 2 reduced ferredoxin [iron-sulfur] cluster + 2 H+ + O2 -> 9alpha-hydroxycholest-4-en-3-one + 2 oxidized ferredoxin [iron-sulfur] cluster + H2O (isozyme KshA5 shows 26% activity compared to 4-androstene-3,17-dione) [Rhodococcus rhodochrous]; 4-pregnene-3,20-dione + 2 reduced ferredoxin [iron-sulfur] cluster + 2 H+ + O2 -> 9alpha-hydroxy-4-pregnene-3,20-dione + 2 oxidized ferredoxin [iron-sulfur] cluster + H2O (isozyme KshA1 shows 423% activity compared to 4-androstene-3,17-dione) [Rhodococcus rhodochrous]
Substrates and products: 4-pregnene-3,20-dione + 2 reduced ferredoxin [iron-sulfur] cluster + 2 H+ + O2 -> 9alpha-hydroxy-4-pregnene-3,20-dione + 2 oxidized ferredoxin [iron-sulfur] cluster + H2O (isozyme KshA3 shows 112% activity compared to 4-androstene-3,17-dione) [Rhodococcus rhodochrous]; 4-pregnene-3,20-dione + 2 reduced ferredoxin [iron-sulfur] cluster + 2 H+ + O2 -> 9alpha-hydroxy-4-pregnene-3,20-dione + 2 oxidized ferredoxin [iron-sulfur] cluster + H2O (isozyme KshA4 shows 99% activity compared to 4-androstene-3,17-dione) [Rhodococcus rhodochrous]; 4-pregnene-3,20-dione + 2 reduced ferredoxin [iron-sulfur] cluster + 2 H+ + O2 -> 9alpha-hydroxy-4-pregnene-3,20-dione + 2 oxidized ferredoxin [iron-sulfur] cluster + H2O (isozyme KshA5 shows 67% activity compared to 4-androstene-3,17-dione) [Rhodococcus rhodochrous]; 5alpha-androstane-17beta-ol-3-one + 2 reduced ferredoxin [iron-sulfur] cluster + 2 H+ + O2 -> 9alpha,17beta-dihydroxy-5alpha-androstane-3-one + 2 oxidized ferredoxin [iron-sulfur] cluster + H2O (i.e. stanolon, isozyme KshA5 shows 93% activity compared to 4-androstene-3,17-dione) [Rhodococcus rhodochrous]; 5alpha-androstane-3,17-dione + 2 reduced ferredoxin [iron-sulfur] cluster + 2 H+ + O2 -> 9alpha-hydroxy-5alpha-androstane-3,17-dione + 2 oxidized ferredoxin [iron-sulfur] cluster + H2O (isozyme KshA1 shows 9% activity compared to 4-androstene-3,17-dione) [Rhodococcus rhodochrous]; 5alpha-androstane-3,17-dione + 2 reduced ferredoxin [iron-sulfur] cluster + 2 H+ + O2 -> 9alpha-hydroxy-5alpha-androstane-3,17-dione + 2 oxidized ferredoxin [iron-sulfur] cluster + H2O (isozyme KshA4 shows 64% activity compared to 4-androstene-3,17-dione) [Rhodococcus rhodochrous]; 5alpha-androstane-3,17-dione + 2 reduced ferredoxin [iron-sulfur] cluster + 2 H+ + O2 -> 9alpha-hydroxy-5alpha-androstane-3,17-dione + 2 oxidized ferredoxin [iron-sulfur] cluster + H2O (isozyme KshA5 shows 80% activity compared to 4-androstene-3,17-dione) [Rhodococcus rhodochrous]; 5beta-androstane-3,17-dione + 2 reduced ferredoxin [iron-sulfur] cluster + 2 H+ + O2 -> 9alpha-hydroxy-5beta-androstane-3,17-dione + 2 oxidized ferredoxin [iron-sulfur] cluster + H2O (isozyme KshA1 shows 19% activity compared to 4-androstene-3,17-dione) [Rhodococcus rhodochrous]; 5beta-androstane-3,17-dione + 2 reduced ferredoxin [iron-sulfur] cluster + 2 H+ + O2 -> 9alpha-hydroxy-5beta-androstane-3,17-dione + 2 oxidized ferredoxin [iron-sulfur] cluster + H2O (isozyme KshA4 shows 58% activity compared to 4-androstene-3,17-dione) [Rhodococcus rhodochrous]; 5beta-androstane-3,17-dione + 2 reduced ferredoxin [iron-sulfur] cluster + 2 H+ + O2 -> 9alpha-hydroxy-5beta-androstane-3,17-dione + 2 oxidized ferredoxin [iron-sulfur] cluster + H2O (isozyme KshA5 shows 93% activity compared to 4-androstene-3,17-dione) [Rhodococcus rhodochrous]; androsta-1,4-diene-3,17-dione + 2 reduced ferredoxin [iron-sulfur] cluster + 2 H+ + O2 -> 9alpha-hydroxyandrosta-1,4-diene-3,17-dione + 2 oxidized ferredoxin [iron-sulfur] cluster + H2O [Rhodococcus rhodochrous, Rhodococcus rhodochrous DSM 43269]; androsta-1,4-diene-3,17-dione + 2 reduced ferredoxin [iron-sulfur] cluster + 2 H+ + O2 -> 9alpha-hydroxyandrosta-1,4-diene-3,17-dione + 2 oxidized ferredoxin [iron-sulfur] cluster + H2O (isozyme KshA1 shows 288% activity compared to 4-androstene-3,17-dione) [Rhodococcus rhodochrous]; androsta-1,4-diene-3,17-dione + 2 reduced ferredoxin [iron-sulfur] cluster + 2 H+ + O2 -> 9alpha-hydroxyandrosta-1,4-diene-3,17-dione + 2 oxidized ferredoxin [iron-sulfur] cluster + H2O (isozyme KshA3 shows 194% activity compared to 4-androstene-3,17-dione) [Rhodococcus rhodochrous]; androsta-1,4-diene-3,17-dione + 2 reduced ferredoxin [iron-sulfur] cluster + 2 H+ + O2 -> 9alpha-hydroxyandrosta-1,4-diene-3,17-dione + 2 oxidized ferredoxin [iron-sulfur] cluster + H2O (isozyme KshA4 shows 89% activity compared to 4-androstene-3,17-dione) [Rhodococcus rhodochrous]; androsta-1,4-diene-3,17-dione + 2 reduced ferredoxin [iron-sulfur] cluster + 2 H+ + O2 -> 9alpha-hydroxyandrosta-1,4-diene-3,17-dione + 2 oxidized ferredoxin [iron-sulfur] cluster + H2O (isozyme KshA5 shows 49% activity compared to 4-androstene-3,17-dione) [Rhodococcus rhodochrous]
Substrates and products: isozyme KshA5 is the most versatile isoenzyme, with the broadest substrate range but without a clear substrate preference. It shows no activity with 5-cholestene-3beta-ol (cholesterol), 5alpha-androstane-17-one, 3alpha-hydroxy-5alpha-pregnane-20-one, and 3beta-hydroxy-5alpha-androstane-17-one [Rhodococcus rhodochrous, Rhodococcus rhodochrous DSM 43269]; no activity with 4-cholestene-3-one, 5-cholestene-3beta-ol (cholesterol), 5alpha-androstane-17-one, 3alpha-hydroxy-5alpha-pregnane-20-one, 3beta-hydroxy-5alpha-androstane-17-one, 5alpha-androstane-17beta-ol-3-one (stanolon) and 11beta-hydrocortisone [Rhodococcus rhodochrous, Rhodococcus rhodochrous DSM 43269]; no activity with 5-cholestene-3beta-ol (cholesterol), 5alpha-androstane-17-one, 3alpha-hydroxy-5alpha-pregnane-20-one, 3beta-hydroxy-5alpha-androstane-17-one, 5alpha-androstane-17beta-ol-3-one (stanolon) and 11beta-hydrocortisone [Rhodococcus rhodochrous, Rhodococcus rhodochrous DSM 43269]; no activity with 5alpha-androstane-3,17-dione, 5beta-androstane-3,17-dione, 5-cholestene-3beta-ol (cholesterol), 5alpha-androstane-17-one, 3alpha-hydroxy-5alpha-pregnane-20-one, 3beta-hydroxy-5alpha-androstane-17-one, 5alpha-androstane-17beta-ol-3-one (stanolon) and 11beta-hydrocortisone [Rhodococcus rhodochrous, Rhodococcus rhodochrous DSM 43269]
Cofactors: [2Fe-2S]-center [Rhodococcus rhodochrous]
Function: metabolism (3-ketosteroid-9alpha-hydroxylase is a key enzyme in steroid catabolism) [Rhodococcus rhodochrous]; KshA and KshB together constitute the KSH enzyme [Rhodococcus rhodochrous]; physiological function (3-ketosteroid 9alpha-hydroxylase is a key enzyme in steroid catabolism) [Rhodococcus rhodochrous]; physiological function (3-ketosteroid 9alpha-hydroxylase is a key enzyme in steroid catabolism. Isozyme KshA1 is dedicated to cholic acid catabolism. Presence of multiple kshA genes in the Rhodococcus rhodochrous DSM43269 genome, each displaying unique steroid induction patterns and substrate ranges, appears to facilitate a dynamic and fine-tuned steroid catabolism, with C-9 alpha-hydroxylation occurring at different levels during microbial steroid degradation) [Rhodococcus rhodochrous]; physiological function (3-ketosteroid 9alpha-hydroxylase is a key enzyme in steroid catabolism. Isozyme KshA5 appears to be the most versatile enzyme, with the broadest substrate range but without a clear substrate preference. Presence of multiple kshA genes in the Rhodococcus rhodochrous DSM 43269 genome, each displaying unique steroid induction patterns and substrate ranges, appears to facilitate a dynamic and fine-tuned steroid catabolism, with C-9 alpha-hydroxylation occurring at different levels during microbial steroid degradation) [Rhodococcus rhodochrous]
Expression: up-regulated (in wild type Rhodococcus rhodochrous strain DSM43269, ksh1 is specifically induced by cholic acid) [Rhodococcus rhodochrous]; up-regulated (in wild type Rhodococcus rhodochrous strain DSM43269, kshA2 is specifically induced by 4-androstene-3,17-dione, progesterone, and cholic acid) [Rhodococcus rhodochrous]; up-regulated (in wild type Rhodococcus rhodochrous strain DSM43269, kshA3 is specifically induced by 4-androstene-3,17-dione) [Rhodococcus rhodochrous]; up-regulated (in wild type Rhodococcus rhodochrous strain DSM43269, kshA4 is specifically induced by 4-androstene-3,17-dione, cholic acid, and cholesterol) [Rhodococcus rhodochrous]; up-regulated (in wild type Rhodococcus rhodochrous strain DSM43269, kshA5 is specifically induced by 4-androstene-3,17-dione, progesterone, cholic acid, and cholesterol) [Rhodococcus rhodochrous]
Source tissue: cell growth on different steroids as a sole carbon and energy source with different isozymes, overview [Rhodococcus rhodochrous]
Variants: a 5fold kshA null mutant of strain DSM43269 (strain RG32) lacks genes kshA1, kshA2, kshA3, kshA4, and kshA5. Contrary to wild type DSM43269, the kshA null mutant strain RG32 shows no growth on progesterone, 4-androstene-3,17-dione, or cholic acid. Growth of strain RG32 on cholesterol is severely impaired, but not completely blocked [Rhodococcus rhodochrous]; a 5fold kshA null mutant of strain DSM43269 (strain RG32) lacks genes kshA1, kshA2, kshA3, kshA4, and kshA5. Contrary to wild type DSM43269, the kshA null mutant strain RG32 shows no growth on progesterone, 4-androstene-3,17-dione, or cholic acid. Growth of strain RG32 on cholesterol was severely impaired, but not completely blocked [Rhodococcus rhodochrous]
pH optimum: 7 (assay at) [Rhodococcus rhodochrous]
Cloning: expressed in Escherichia coli BL21(DE3) and C41(DE3) cells [Rhodococcus rhodochrous]; gene kshA1, encoding an isoform of the oxygenase component of 3-ketosteroid 9alpha-hydroxylase, phylogenetic analysis and tree. Transcriptional analysis and functional complementation of kshA null mutant strain RG32 by genes kshA1-55, overview. recombinant expression of kshA in Escherichia coli strains Bl21(DE3) and C41(DE3) [Rhodococcus rhodochrous]; gene kshA5, encoding an isoform of the oxygenase component of 3-ketosteroid 9alpha-hydroxylase, phylogenetic analysis and tree. Transcriptional analysis and functional complementation of kshA null mutant strain RG32 by genes kshA1-55, overview. kshA5 supports growth on any of the different classes of steroids tested, consistent with its broad expression induction pattern. Recombinant expression of kshA in Escherichia coli strains Bl21(DE3) and C41(DE3) [Rhodococcus rhodochrous]; gene kshB, recombinant expression of kshB in Escherichia coli strains Bl21(DE3) and C41(DE3) [Rhodococcus rhodochrous]
Purification: recombinant KshA from Escherichia coli strains Bl21(DE3) and C41(DE3) [Rhodococcus rhodochrous]; recombinant KshB from Escherichia coli strains Bl21(DE3) and C41(DE3) [Rhodococcus rhodochrous]
Names used: 3-ketosteroid 9alpha-hydroxylase [Rhodococcus rhodochrous]; 3-ketosteroid-9alpha-hydroxylase [Rhodococcus rhodochrous]; KSH [Rhodococcus rhodochrous]; KshA1 (isozyme) [Rhodococcus rhodochrous]; KshA2 (isoenzyme) [Rhodococcus rhodochrous]; KshA3 (isoenzyme) [Rhodococcus rhodochrous]; KshA4 (isoenzyme) [Rhodococcus rhodochrous]; KshA5 (isoenzyme) [Rhodococcus rhodochrous]

Petrusma, M.; Dijkhuizen, L.; van Der Geize, R. Structural features in the KshA terminal oxygenase protein that determine substrate preference of 3-ketosteroid 9alpha-hydroxylase enzymes (2012), J. Bacteriol., 194, 115-121.
Organisms: Rhodococcus rhodochrous, Rhodococcus rhodochrous DSM 43269
Protein: kshA (F1CMX0), F1CMX3, kshA (F1CMY8) (kshA (F1CMX0): gene kshA1, encoding an isoform of the oxygenase component of 3-ketosteroid 9alpha-hydroxylase; kshA (F1CMX0): isozyme KshA1; F1CMX3: gene kshB, encoding the ferredoxin reductase; kshA (F1CMY8): gene kshA5, encoding an isoform of the oxygenase component of 3-ketosteroid 9alpha-hydroxylase; kshA (F1CMY8): isozyme KshA5) [Rhodococcus rhodochrous, Rhodococcus rhodochrous DSM 43269]
Natural substrates and products: androsta-1,4-diene-3,17-dione + 2 reduced ferredoxin [iron-sulfur] cluster + 2 H+ + O2 -> 9alpha-hydroxyandrosta-1,4-diene-3,17-dione + 2 oxidized ferredoxin [iron-sulfur] cluster + H2O [Rhodococcus rhodochrous]
Substrates and products: 1,4-androstadiene-3,17-dione + 2 reduced ferredoxin [iron-sulfur] cluster + 2 H+ + O2 -> ? + 2 oxidized ferredoxin [iron-sulfur] cluster + H2O (the wild type homologue KshA1 shows 244% activity compared to 4-androstene-3,17-dione) [Rhodococcus rhodochrous, Rhodococcus rhodochrous DSM 43269]; 1,4-androstadiene-3,17-dione + 2 reduced ferredoxin [iron-sulfur] cluster + 2 H+ + O2 -> ? + 2 oxidized ferredoxin [iron-sulfur] cluster + H2O (the wild type homologue KshA5 shows 51% activity compared to 4-androstene-3,17-dione) [Rhodococcus rhodochrous, Rhodococcus rhodochrous DSM 43269]; 1-(5alpha)-androstene-3,17-dione + 2 reduced ferredoxin [iron-sulfur] cluster + 2 H+ + O2 -> 9alpha-hydroxy-5alpha-androst-1-en-3,17-dione + 2 oxidized ferredoxin [iron-sulfur] cluster + H2O [Rhodococcus rhodochrous, Rhodococcus rhodochrous DSM 43269]; 1-(5alpha)-androstene-3,17-dione + 2 reduced ferredoxin [iron-sulfur] cluster + 2 H+ + O2 -> 9alpha-hydroxy-5alpha-androst-1-en-3,17-dione + 2 oxidized ferredoxin [iron-sulfur] cluster + H2O (the wild type homologue KshA1 shows 23% activity compared to 4-androstene-3,17-dione) [Rhodococcus rhodochrous]; 1-(5alpha)-androstene-3,17-dione + 2 reduced ferredoxin [iron-sulfur] cluster + 2 H+ + O2 -> 9alpha-hydroxy-5alpha-androst-1-en-3,17-dione + 2 oxidized ferredoxin [iron-sulfur] cluster + H2O (the wild type homologue KshA5 shows 99% activity compared to 4-androstene-3,17-dione) [Rhodococcus rhodochrous]; 11beta-hydrocortisone + 2 reduced ferredoxin [iron-sulfur] cluster + 2 H+ + O2 -> 9alpha-hydroxy-11beta-hydrocortisone + 2 oxidized ferredoxin [iron-sulfur] cluster + H2O [Rhodococcus rhodochrous, Rhodococcus rhodochrous DSM 43269]; 11beta-hydrocortisone + 2 reduced ferredoxin [iron-sulfur] cluster + 2 H+ + O2 -> 9alpha-hydroxy-11beta-hydrocortisone + 2 oxidized ferredoxin [iron-sulfur] cluster + H2O (the wild type homologue KshA5 shows 93% activity compared to 4-androstene-3,17-dione) [Rhodococcus rhodochrous]; 19-nor-4-androstene-3,17-dione + 2 reduced ferredoxin [iron-sulfur] cluster + 2 H+ + O2 -> 9alpha-hydroxy-19-nor-4-androstene-3,17-dione + 2 oxidized ferredoxin [iron-sulfur] cluster + H2O [Rhodococcus rhodochrous, Rhodococcus rhodochrous DSM 43269]; 19-nor-4-androstene-3,17-dione + 2 reduced ferredoxin [iron-sulfur] cluster + 2 H+ + O2 -> 9alpha-hydroxy-19-nor-4-androstene-3,17-dione + 2 oxidized ferredoxin [iron-sulfur] cluster + H2O (i.e. nordion, the wild type homologue KshA1 shows 24% activity compared to 4-androstene-3,17-dione) [Rhodococcus rhodochrous]; 19-nor-4-androstene-3,17-dione + 2 reduced ferredoxin [iron-sulfur] cluster + 2 H+ + O2 -> 9alpha-hydroxy-19-nor-4-androstene-3,17-dione + 2 oxidized ferredoxin [iron-sulfur] cluster + H2O (i.e. nordion, the wild type homologue KshA5 shows 111% activity compared to 4-androstene-3,17-dione) [Rhodococcus rhodochrous]; 23,24-bisnorcholest-4-en-22-oic acid + 2 reduced ferredoxin [iron-sulfur] cluster + 2 H+ + O2 -> 9alpha-hydroxy-23,24-bisnorcholest-4-en-22-oic acid + 2 oxidized ferredoxin [iron-sulfur] cluster + H2O (the wild type homologue KshA1 shows 548% activity compared to 4-androstene-3,17-dione) [Rhodococcus rhodochrous]; 23,24-bisnorcholest-4-en-22-oic acid + 2 reduced ferredoxin [iron-sulfur] cluster + 2 H+ + O2 -> 9alpha-hydroxy-23,24-bisnorcholest-4-en-22-oic acid + 2 oxidized ferredoxin [iron-sulfur] cluster + H2O (the wild type homologue KshA5 shows 88% activity compared to 4-androstene-3,17-dione) [Rhodococcus rhodochrous]; 3-oxo-23,24-bisnorcholest-4-en-22-oic acid + 2 reduced ferredoxin [iron-sulfur] cluster + 2 H+ + O2 -> 9alpha-hydroxy-3-oxo-23,24-bisnorcholest-4-en-22-oic acid + 2 oxidized ferredoxin [iron-sulfur] cluster + H2O [Rhodococcus rhodochrous, Rhodococcus rhodochrous DSM 43269]; 4-androstene-17beta-ol-3-one + 2 reduced ferredoxin [iron-sulfur] cluster + 2 H+ + O2 -> 9alpha,17beta-dihydroxy-4-androstene-3-one + 2 oxidized ferredoxin [iron-sulfur] cluster + H2O [Rhodococcus rhodochrous, Rhodococcus rhodochrous DSM 43269]
Substrates and products: 4-androstene-17beta-ol-3-one + 2 reduced ferredoxin [iron-sulfur] cluster + 2 H+ + O2 -> 9alpha,17beta-dihydroxy-4-androstene-3-one + 2 oxidized ferredoxin [iron-sulfur] cluster + H2O (i.e. testosterone, the wild type homologue KshA1 shows 158% activity compared to 4-androstene-3,17-dione) [Rhodococcus rhodochrous]; 4-androstene-17beta-ol-3-one + 2 reduced ferredoxin [iron-sulfur] cluster + 2 H+ + O2 -> 9alpha,17beta-dihydroxy-4-androstene-3-one + 2 oxidized ferredoxin [iron-sulfur] cluster + H2O (i.e. testosterone, the wild type homologue KshA5 shows 113% activity compared to 4-androstene-3,17-dione) [Rhodococcus rhodochrous]; 4-androstene-3,17-dione + 2 reduced ferredoxin [iron-sulfur] cluster + 2 H+ + O2 -> 9alpha-hydroxy-4-androstene-3,17-dione + 2 oxidized ferredoxin [iron-sulfur] cluster + H2O [Rhodococcus rhodochrous]; 4-androstene-3,17-dione + 2 reduced ferredoxin [iron-sulfur] cluster + 2 H+ + O2 -> 9alpha-hydroxy-4-androstene-3,17-dione + 2 oxidized ferredoxin [iron-sulfur] cluster + H2O (the wild type homologue KshA1 shows 100% activity) [Rhodococcus rhodochrous]; 4-androstene-3,17-dione + 2 reduced ferredoxin [iron-sulfur] cluster + 2 H+ + O2 -> 9alpha-hydroxy-4-androstene-3,17-dione + 2 oxidized ferredoxin [iron-sulfur] cluster + H2O (the wild type homologue KshA5 shows 100% activity) [Rhodococcus rhodochrous]; 4-pregnene-3,20-dione + 2 reduced ferredoxin [iron-sulfur] cluster + 2 H+ + O2 -> 9alpha-hydroxy-4-pregnene-3,20-dione + 2 oxidized ferredoxin [iron-sulfur] cluster + H2O [Rhodococcus rhodochrous]; 4-pregnene-3,20-dione + 2 reduced ferredoxin [iron-sulfur] cluster + 2 H+ + O2 -> 9alpha-hydroxy-4-pregnene-3,20-dione + 2 oxidized ferredoxin [iron-sulfur] cluster + H2O (i.e. progesterone, the wild type homologue KshA1 shows 372% activity compared to 4-androstene-3,17-dione) [Rhodococcus rhodochrous]; 4-pregnene-3,20-dione + 2 reduced ferredoxin [iron-sulfur] cluster + 2 H+ + O2 -> 9alpha-hydroxy-4-pregnene-3,20-dione + 2 oxidized ferredoxin [iron-sulfur] cluster + H2O (i.e. progesterone, the wild type homologue KshA5 shows 65% activity compared to 4-androstene-3,17-dione) [Rhodococcus rhodochrous]; 5alpha-androstane-17beta-ol-3-one + 2 reduced ferredoxin [iron-sulfur] cluster + 2 H+ + O2 -> 9alpha,17beta-dihydroxy-5alpha-androstane-3-one + 2 oxidized ferredoxin [iron-sulfur] cluster + H2O [Rhodococcus rhodochrous]; 5alpha-androstane-17beta-ol-3-one + 2 reduced ferredoxin [iron-sulfur] cluster + 2 H+ + O2 -> 9alpha,17beta-dihydroxy-5alpha-androstane-3-one + 2 oxidized ferredoxin [iron-sulfur] cluster + H2O (i.e. stanolon, the wild type homologue KshA5 shows 100% activity compared to 4-androstene-3,17-dione) [Rhodococcus rhodochrous]; 5alpha-androstane-3,17-dione + 2 reduced ferredoxin [iron-sulfur] cluster + 2 H+ + O2 -> 9alpha-hydroxy-5alpha-androstane-3,17-dione + 2 oxidized ferredoxin [iron-sulfur] cluster + H2O [Rhodococcus rhodochrous]; 5alpha-androstane-3,17-dione + 2 reduced ferredoxin [iron-sulfur] cluster + 2 H+ + O2 -> 9alpha-hydroxy-5alpha-androstane-3,17-dione + 2 oxidized ferredoxin [iron-sulfur] cluster + H2O (the wild type homologue KshA1 shows 12% activity compared to 4-androstene-3,17-dione) [Rhodococcus rhodochrous]; 5alpha-androstane-3,17-dione + 2 reduced ferredoxin [iron-sulfur] cluster + 2 H+ + O2 -> 9alpha-hydroxy-5alpha-androstane-3,17-dione + 2 oxidized ferredoxin [iron-sulfur] cluster + H2O (the wild type homologue KshA5 shows 73% activity compared to 4-androstene-3,17-dione) [Rhodococcus rhodochrous]; 5beta-androstane-3,17-dione + 2 reduced ferredoxin [iron-sulfur] cluster + 2 H+ + O2 -> 9alpha-hydroxy-5beta-androstane-3,17-dione + 2 oxidized ferredoxin [iron-sulfur] cluster + H2O [Rhodococcus rhodochrous]; 5beta-androstane-3,17-dione + 2 reduced ferredoxin [iron-sulfur] cluster + 2 H+ + O2 -> 9alpha-hydroxy-5beta-androstane-3,17-dione + 2 oxidized ferredoxin [iron-sulfur] cluster + H2O (the wild type homologue KshA1 shows 19% activity compared to 4-androstene-3,17-dione) [Rhodococcus rhodochrous]